Pathway: 5-phospho-alpha-D-ribose 1-diphosphate biosynthesis
Organism: Bifidobacterium longum (strain NCC 2705)

Class: Metabolic intermediate biosynthesis

Sub-pathway: 5-phospho-alpha-D-ribose 1-diphosphate from D-ribose 5-phosphate (route I)
Step 1 of 1: Ribose-phosphate pyrophosphokinase, gene prs (BL0963), UniProt Q8G5P2, EC 2.7.6.1
  D-ribose 5-phosphate + ATP = 5-phospho-alpha-D-ribose 1-diphosphate + AMP + H(+) [RHEA:15609]
  Cofactors: Mg(2+)
  Location: Cytoplasm
  Evidence for the pathway: by sequence model
